Possible Homo sapiens genes, matched automatically to the figure's text: LPL, LPA, RHO, HLA-DRB1

Caption: ATX/LPA signaling pathway in different inflammatory diseases. ATX/LPA signaling pathway mediates various inflammatory diseases through LPA receptors. LPA1 promotes MS by activating M1 macrophages; LPA2 worsens DSS-induced IBD; LPA2 causes asthma by enhancing IL-13 expression via activating PKA signaling pathway; LPA1 and LPA3 promote BPD by producing IL-6 via activating NF-κB signaling pathway; LPA1 and LPA3 activate ERK signaling pathway, which promotes BPD and worsens RA via producing MMP; and LPA3 mediates the pathogenesis of RA by activating p38 MAPK signaling pathway. (Abbreviations: LPL—lysophospholipid; ATX—autotaxin; LPA—lysophosphatidic acid; MS—multiple sclerosis; DSS—dextran sulfate sodium; IBD—inflammatory bowel disease; cAMP—cyclic adenosine 3,5-monophosphate; PKA—protein kinase A; IL—interleukin; NIK—NF-κB-inducing kinase; IKK—IκB kinase; NF-κB—nuclear factor κB; ERK—extracellular-signal-regulated kinase; MMP—matrix metalloproteinase; TAK—transforming growth-factor-β-activated kinase; MKK—mitogen-activated protein kinase kinase; BPD—bronchopulmonary dysplasia; RA—rheumatoid arthritis). Created with Biorender.com (accessed on 28 July 2023)
Paper: Emerging Roles of Lysophosphatidic Acid in Macrophages and Inflammatory Diseases. Shufan Jiang, et al. Int J Mol Sci. 2023 Aug;24(15). PMC10419859, F2
Pathway figure: ATX/LPA signaling pathway in different inflammatory diseases
